CPNE6 (copine VI (neuronal))
Signalling relations curated in SPIKE. Organism: Homo sapiens.

- Interacts with: AK5 (IP) [PMID 16169070]